Pathway figure: The mechanical integrin cycle
Paper: The mechanical integrin cycle. Eileen Puklin-Faucher, et al. J Cell Sci. 2009 Jan 15;122(2):179-186. PMC6518156, F1
Automatic matches of the figure's words to Homo sapiens gene names (unchecked): ACTA1, ACTA2, ACTB, ACTC1, ACTG1, ACTG2

Caption: The mechanical integrin cycle. (A) Cell-ECM adhesion occurs when actin-dependent protrusions bring integrins at the leading edge (orange) in contact with the matrix (purple) where they can bind. (B) Next, the integrins link to the actin cytoskeleton through adaptor proteins, such as talin (blue), Shp2, filamin or α-actinin. Integrins bind to these adaptor proteins through their β-tails. Rearward actin flow, generated by actin polymerization and actomyosin contractions (see Box 1) induces a pulling force on the integrin-ECM linkage. On sufficiently rigid substrates, this may serve to accelerate an integrin-activating conformational change, as well as a talin stretch, which may expose buried vinculin-binding sites (yellow). Although the bent conformation of the ligand-bound αVβ3-integrin crystal structure produced much controversy in the integrin field (; ), it has subsequently been shown in electron microscopy experiments to stably bind fibronectin (). Force might accelerate the switch to high-binding affinity by freeing the ligand-bound integrin head from the constraints of neighboring domains, which would essentially accelerate the allosteric pathway to the activated state (). (C) The cell begins to pull itself over the site of adhesion. Intramolecular conformational changes in α5β1 integrins facilitate their inward translocation, whereas αVβ3 integrins remain anchored at the edge. This segregation of integrins may further facilitate the talin stretch. At this stage of adhesion, a wide variety of intracellular focal-adhesion proteins are accumulated in the adhesive plaque (grey oval). (D) Ultimately, highly clustered integrins switch from high- to low-binding affinity, possibly catalyzed by the phosphorylation of β3-integrin tails. Membrane exocytosis places recycled, low-affinity integrins at the end of microtubules, often 2-4 μm away from the leading edge. The integrin turnover in focal adhesions (from C to D) is ∼1-3 minutes (). For the description of a single integrin see supplementary material Fig. S1.
